Organisms with evidence: Pseudoalteromonas carrageenovora
Source: MetaCyc
The source copy stores no step order; order and directions below are inferred from shared metabolites.

Reactions in order:
1. λ-carrageenan + H2O => neo-λ-carrahexaose + neo-λ-carratetraose (EC 3.2.1.162)
   enzyme: lambda-carrageenase [Pseudoalteromonas carrageenovora], encoded by cglA (Q0JRK4); located in extracellular space
2. neo-λ-carrahexaose + H2O => neo-λ-carratetraose + neo-λ-carrabiose (EC 3.2.1.162)
   enzyme: neo-lambda-carrahexaose hydrolase [Pseudoalteromonas carrageenovora], encoded by cglA (Q0JRK4); located in extracellular space

Genes (1): cglA

The pathway described above is: λ-carrageenan degradation

Identifier: PWY-6817
Synonyms: λ-carrageenan degradation
Pathway class: Carrageenan Degradation
Expected taxonomic range: Bacteria
